ModelSEED biochemistry: compounds

1-16:0-2-16:1(9Z)-3-18:2(9Z,12Z)-triacylglyceride (cpd29082): formula C53H96O6, charge 0, mass 829.338; synonyms 1-hexadecanoyl-2-(9Z-hexadecenoyl)-3-(9Z,12Z-octadecadienoyl)-sn-glycerol; 16:0-16:1(9Z)-18:2(9Z,12Z)-TAG; TG(16:0/16:1(9Z)/18:2(9Z,12Z))
1,2-di-(9Z-hexadecenoyl)-3-(9Z,12Z-octadecadienoyl)-sn-glycerol (cpd29083): formula C53H94O6, charge 0, mass 827.322; synonyms 1-16:1(9Z)-2-16:1(9Z)-3-18:2(9Z,12Z)-triacylglyceride; 16:1(9Z)-16:1(9Z)-18:2(9Z,12Z)-TAG; TG(16:1(9Z)/16:1(9Z)/18:2(9Z,12Z))
1-16:0-2-18:0-3-18:2(9Z,12Z)-triacylglyceride (cpd29084): formula C55H102O6, charge 0, mass 859.407; synonyms 1-hexadecanoyl-2-octadecanoyl-3-(9Z,12Z-octadecadienoyl)-sn-glycerol; 16:0-18:0-18:2(9Z,12Z)-TAG; TG(16:0/18:0/18:2(9Z,12Z))
1-16:0-2-18:1(9Z)-3-18:2(9Z,12Z)-triacylglyceride (cpd29085): formula C55H100O6, charge 0, mass 857.391; synonyms 1-hexadecanoyl-2-(9Z-octadecenoyl)-3-(9Z,12Z-octadecadienoyl)-sn-glycerol; 16:0-18:1(9Z)-18:2(9Z,12Z)-TAG; TG(16:0/18:1(9Z)/18:2(9Z,12Z))
1-(9Z-hexadecenoyl)-2-octadecanoyl-3-(9Z,12Z-octadecadienoyl)-sn-glycerol (cpd29086): formula C55H100O6, charge 0, mass 857.391; synonyms 1-16:1(9Z)-2-18:0-3-18:2(9Z,12Z)-triacylglyceride; 16:1(9Z)-18:0-18:2(9Z,12Z)-TAG; TG(16:1(9Z)/18:0/18:2(9Z,12Z))
1-16:0-2-18:2(9Z,12Z)-3-18:2(9Z,12Z)-triacylglyceride (cpd29087): formula C55H98O6, charge 0, mass 855.376; synonyms 1-hexadecanoyl-2,3-di-(9Z,12Z-octadecadienoyl)-sn-glycerol; 16:0-18:2(9Z,12Z)-18:2(9Z,12Z)-TAG; TG(16:0/18:2(9Z,12Z)/18:2(9Z,12Z)); TG(16:0/18:2/18:2)
1-(9Z-hexadecenoyl)-2-(9Z-octadecenoyl)-3-(9Z,12Z-octadecadienoyl)-sn-glycerol (cpd29088): formula C55H98O6, charge 0, mass 855.376; synonyms 1-16:1(9Z)-2-18:1(9Z)-3-18:2(9Z,12Z)-triacylglyceride; 16:1(9Z)-18:1(9Z)-18:2(9Z,12Z)-TAG; TG(16:1(9Z)/18:1(9Z)/18:2(9Z,12Z)); TG(16:1/18:1/18:2)
1-(9Z-hexadecenoyl)-2,3-di-(9Z,12Z-octadecadienoyl)-sn-glycerol (cpd29089): formula C55H96O6, charge 0, mass 853.36; synonyms 1-16:1(9Z)-2-18:2(9Z,12Z)-3-18:2(9Z,12Z)-triacylglyceride; 16:1(9Z)-18:2(9Z,12Z)-18:2(9Z,12Z)-TAG; TG(16:1(9Z)/18:2(9Z,12Z)/18:2(9Z,12Z)); TG(16:1/18:2/18:2)
1-16:0-2-18:2(9Z,12Z)-3-18:3(9Z,12Z,15Z)-triacylglyceride (cpd29090): formula C55H96O6, charge 0, mass 853.36; synonyms 1-hexadecanoyl-2-(9Z,12Z-octadecadienoyl)-3-(9Z,12Z,15Z-octadecatrienoyl)-sn-glycerol; 16:0-18:2(9Z,12Z)-18:3(9Z,12Z,15Z)-TAG; TG(16:0/18:2(9Z,12Z)/18:3(9Z,12Z,15Z)); TG(16:0/18:2/18:3)
1,2-dioctadecanoyl-3-(9Z,12Z-octadecadienoyl)-sn-glycerol (cpd29091): formula C57H106O6, charge 0, mass 887.461; synonyms 1-18:0-2-18:0-3-18:2(9Z,12Z)-triacylglyceride; 18:0-18:0-18:2(9Z,12Z)-TAG; TG(18:0/18:0/18:2(9Z,12Z)); TG(18:0/18:0/18:2)
1-18:0-2-18:1(9Z)-3-18:2(9Z,12Z)-triacylglyceride (cpd29092): formula C57H104O6, charge 0, mass 885.445; synonyms 1-octadecanoyl-2-(9Z-octadecenoyl)-3-(9Z,12Z-octadecadienoyl)-sn-glycerol; 18:0-18:1(9Z)-18:2(9Z,12Z)-TAG; TG(18:0/18:1(9Z)/18:2(9Z,12Z)); TG(18:0/18:1/18:2)
1-18:0-2-18:2(9Z,12Z)-3-18:2(9Z,12Z)-triacylglyceride (cpd29093): formula C57H102O6, charge 0, mass 883.429; synonyms 1-octadecanoyl-2,3-di-(9Z,12Z-octadecadienoyl)-sn-glycerol; 18:0-18:2(9Z,12Z)-18:2(9Z,12Z)-TAG; TG(18:0/18:2(9Z,12Z)/18:2(9Z,12Z)); TG(18:0/18:2/18:2)
1-(9Z-octadecenoyl)-2,3-di-(9Z,12Z-octadecadienoyl)-sn-glycerol (cpd29095): formula C57H100O6, charge 0, mass 881.413; synonyms 1-18:1(9Z)-2-18:2(9Z,15Z)-3-18:2(9Z,12Z)-triacylglyceride; 18:1(9Z)-18:2(9Z,15Z)-18:2(9Z,12Z)-TAG; TG(18:1(9Z)/18:2(9Z,15Z)/18:2(9Z,12Z)); TG(18:1/18:2/18:2)
1,7-heptanedicarboxylic acid (cpd29098): formula C9H16O4, charge 0, mass 188.223; synonyms 1,9-nonanedioic; anchoic acid; azelaic acid; lepargylic acid; nonanedioate; nonanedioic acid
13-hydroxy-tridecanoic acid (cpd29099): formula C13H26O3, charge 0, mass 230.347; synonyms 13-hydroxytridecanoate; 13-hydroxytridecanoic acid; omega-hydroxytridecanoic acid; tridecanoic acid, 13-hydroxy-
(9Z)-12,13-epoxyoctadecenoic acid (cpd29100): formula C18H32O3, charge 0, mass 296.449; synonyms undecenoic acid, 11-[(2S,3R)-3-pentyl-2-oxiranyl]-, (9Z)-; vernoleate; vernolic acid
CPLX-123 (cpd29101): reaction: HYXN + PC00033 <=> CPLX-123 (rxn28630)
CPLX-124 (cpd29102): reaction: alpha-L-Rhamnose + PC00086 <=> CPLX-124 (rxn28633)
CPLX-125 (cpd29103): reaction: L-Tryptophan + PC00007 <=> CPLX-125 (rxn28634)
CPLX-127 (cpd29104): reaction: D-fructose-1-phosphate + PC00061 <=> CPLX-127 (rxn28126)
CPLX-128 (cpd29105): reaction: beta-D-Fructose 1,6-bisphosphate + PC00061 <=> CPLX-128 (rxn28127)
CPLX-172 (cpd29106): reaction: PC00003 + alpha-L-arabinopyranose <=> CPLX-172 (rxn28641)
CPLX0-1 (cpd29107): reaction: NADH + 2 NO + CPLX0-2 <=> H2O + NAD + Nitrous oxide + CPLX0-1 (rxn28625)
CPLX0-2 (cpd29108): reaction: NADH + 2 NO + CPLX0-2 <=> H2O + NAD + Nitrous oxide + CPLX0-1 (rxn28625)
CPLX0-226 (cpd29109): reaction: cAMP + PC00004 <=> CPLX0-226 (rxn28622)
CPLX0-228 (cpd29110): reaction: L-Arginine + PC00005 <=> CPLX0-228 (rxn28624)
CPLX0-2541 (cpd29111): reaction: Molybdate + CPLX0-2541 <=> CPLX0-6 (rxn28792)
CPLX0-2781 (cpd29112): reaction: O-Acetyl-L-serine + PC00040 <=> CPLX0-2781 (rxn28644)
CPLX0-2821 (cpd29113): reaction: MONOMER0-1641 + TORR-CPLX <=> CPLX0-2821 (rxn28651)
CPLX0-2861 (cpd29114): reaction: Phosphate + CPLX0-2861 <=> CPLX0-7657 (rxn28703)
CPLX0-6 (cpd29115): reaction: Molybdate + CPLX0-2541 <=> CPLX0-6 (rxn28792)
CPLX0-7541 (cpd29116): reaction: L-Alanine + ALAS-MONOMER <=> CPLX0-7541 (rxn28674)
CPLX0-7606 (cpd29118): reaction: Glyoxalate + CPLX0-7605 <=> CPLX0-7606 (rxn28680)
CPLX0-7618 (cpd29119): reaction: Ni2+ + G7137-MONOMER <=> CPLX0-7618 (rxn28688)
CPLX0-7619 (cpd29120): reaction: Co2+ + G7137-MONOMER <=> CPLX0-7619 (rxn28689)
CPLX0-7620 (cpd29121): reaction: Fe+2 + PD00260 <=> CPLX0-7620 (rxn28690)
CPLX0-7650 (cpd29122): reaction: L-Fuculose1-phosphate + PD00444 <=> CPLX0-7650 (rxn28702)
CPLX0-7651 (cpd29123): reaction: Uracil + PD01352 <=> CPLX0-7651 (rxn28704)
CPLX0-7657 (cpd29124): reaction: Phosphate + CPLX0-2861 <=> CPLX0-7657 (rxn28703)
CPLX0-7666 (cpd29125): reaction: Carnitine + CPLX0-7666 <=> CPLX0-8062 (rxn28757)
CPLX0-7670 (cpd29127): reaction: L-Lysine + CPLX0-7669 <=> CPLX0-7670 (rxn28705)
CPLX0-7671 (cpd29128): reaction: L-Arginine + CPLX0-7669 <=> CPLX0-7671 (rxn28706)
CPLX0-7677 (cpd29129): reaction: Zn2+ + EG11969-MONOMER <=> CPLX0-7677 (rxn28707)
CPLX0-7679 (cpd29130): reaction: Zn2+ + CPLX0-7679 <=> CPLX0-7680 (rxn28708)
CPLX0-7680 (cpd29131): reaction: Zn2+ + CPLX0-7679 <=> CPLX0-7680 (rxn28708)
CPLX0-7681 (cpd29132): reaction: Xanthosine + EG11146-MONOMER <=> CPLX0-7681 (rxn28709)
CPLX0-7689 (cpd29133): reaction: L-Lactate + EG11962-MONOMER <=> CPLX0-7689 (rxn28711)
CPLX0-7701 (cpd29134): reaction: Mn2+ + G6420-MONOMER <=> CPLX0-7701 (rxn28713)
CPLX0-7702 (cpd29135): reaction: G6263-MONOMER + Cu(I) <=> CPLX0-7702 (rxn28714)
CPLX0-7713 (cpd29136): reaction: D-Serine + CPLX0-7713 <=> CPLX0-7714 (rxn28715)
CPLX0-7714 (cpd29137): reaction: D-Serine + CPLX0-7713 <=> CPLX0-7714 (rxn28715)
CPLX0-7715 (cpd29138): reaction: (S)-2-Acetolactate + PD00200 <=> CPLX0-7715 (rxn28716)
CPLX0-7716 (cpd29139): reaction: N-Ethylmaleimide + G6889-MONOMER <=> CPLX0-7716 (rxn28719)
CPLX0-7721 (cpd29140): reaction: DCUR-MONOMER + PHOSPHO-DCUS-MONOMER <=> CPLX0-7721 + DCUS-MONOMER (rxn28747)
CPLX0-7729 (cpd29141): reaction: Phenylacetyl-CoA + G6720-MONOMER <=> CPLX0-7729 (rxn28720)
CPLX0-7733 (cpd29142): reaction: L-Asparagine + CPLX0-7733 <=> CPLX0-7735 (rxn28721)
CPLX0-7735 (cpd29143): reaction: L-Asparagine + CPLX0-7733 <=> CPLX0-7735 (rxn28721)
CPLX0-7736 (cpd29144): reaction: Arsenite + EG12235-MONOMER <=> CPLX0-7736 (rxn28722)
CPLX0-7739 (cpd29145): reaction: Antimonite + EG12235-MONOMER <=> CPLX0-7739 (rxn28723)
CPLX0-7740 (cpd29146): reaction: Cytidine + CPLX0-7740 <=> CPLX0-8051 (rxn28741)
CPLX0-7742 (cpd29147): reaction: 2,4-Dinitrophenol + EG10603-MONOMER <=> CPLX0-7742 (rxn28724)
CPLX0-7743 (cpd29148): reaction: CCCP + EG10603-MONOMER <=> CPLX0-7743 (rxn28725)
CPLX0-7745 (cpd29149): reaction: N-Acetyl-beta-muramate 6-phosphate + CPLX0-7745 <=> CPLX0-8054 (rxn28743)
CPLX0-7746 (cpd29150): reaction: N-Acetyl-beta-muramate 6-phosphate + G7262-MONOMER <=> CPLX0-7746 (rxn28726)
CPLX0-7749 (cpd29152): reaction: 4-5-dihydroxy-2-3-pentanedione + G6799-MONOMER <=> CPLX0-7749 (rxn28727)
CPLX0-7750 (cpd29153): reaction: 4-hydroxy-2,3-pentanedione-5-phosphate + G6799-MONOMER <=> CPLX0-7750 (rxn28728)
CPLX0-7751 (cpd29154): reaction: NO + EG11212-MONOMER <=> CPLX0-7751 (rxn28729)
CPLX0-7752 (cpd29155): reaction: Homocysteine + CPLX0-7759 <=> CPLX0-7752 (rxn28730)
CPLX0-7754 (cpd29156): reaction: PHOSPHO-UHPB + UHPA-MONOMER <=> CPLX0-7754 + UHPB-MONOMER (rxn28761)
CPLX0-7756 (cpd29157): reaction: NO + CPLX0-7756 <=> CPLX0-8047 (rxn28737)
CPLX0-7759 (cpd29158): reaction: Homocysteine + CPLX0-7759 <=> CPLX0-7752 (rxn28730)
CPLX0-7795 (cpd29159): reaction: KDPE-MONOMER + PHOSPHO-KDPD <=> CPLX0-7795 + KDPD-MONOMER (rxn28762)
CPLX0-7800 (cpd29160): reaction: CPLX0-7800 <=> YgjD degradation products (rxn28732)
CPLX0-7849 (cpd29161): reaction: ATP + 2,3-Dihydroxybenzoate + ENTB-CPLX <=> PPi + AMP + CPLX0-7849 (rxn28744)
CPLX0-7854 (cpd29162): reaction: Trehalose 6-phosphate + CPLX0-7854 <=> CPLX0-8056 (rxn28751)
CPLX0-7884 (cpd29163): reaction: MONOMER0-4189 + RCSB-MONOMER <=> CPLX0-7884 + EG12385-MONOMER (rxn28768)
CPLX0-7970 (cpd29164): reaction: hypochlorite + CPLX0-7970 <=> CPLX0-8075 (rxn28791)
CPLX0-8047 (cpd29165): reaction: NO + CPLX0-7756 <=> CPLX0-8047 (rxn28737)
CPLX0-8048 (cpd29166): reaction: Tartrate + EG12694-MONOMER <=> CPLX0-8048 (rxn28738)
CPLX0-8051 (cpd29167): reaction: Cytidine + CPLX0-7740 <=> CPLX0-8051 (rxn28741)
CPLX0-8053 (cpd29168): 
CPLX0-8054 (cpd29169): reaction: N-Acetyl-beta-muramate 6-phosphate + CPLX0-7745 <=> CPLX0-8054 (rxn28743)
CPLX0-8055 (cpd29170): reaction: ethidium + EG12116-MONOMER <=> CPLX0-8055 (rxn28750)
CPLX0-8056 (cpd29171): reaction: Trehalose 6-phosphate + CPLX0-7854 <=> CPLX0-8056 (rxn28751)
CPLX0-8057 (cpd29172): reaction: Glycerol + PD03576 <=> CPLX0-8057 (rxn28752)
CPLX0-8058 (cpd29173): reaction: Thymine + PD01352 <=> CPLX0-8058 (rxn28753)
CPLX0-8059 (cpd29174): reaction: EII + PD01896 <=> CPLX0-8059 (rxn28754)
CPLX0-8060 (cpd29175): reaction: Glycine + PD00339 <=> CPLX0-8060 (rxn28755)
CPLX0-8061 (cpd29176): reaction: Zn2+ + EG11320-MONOMER <=> CPLX0-8061 (rxn28756)
CPLX0-8062 (cpd29177): reaction: Carnitine + CPLX0-7666 <=> CPLX0-8062 (rxn28757)
CPLX0-8069 (cpd29178): reaction: Ni2+ + G7594-MONOMER <=> CPLX0-8069 (rxn28781)
CPLX0-8070 (cpd29179): reaction: Guanosine 3',5'-bis(diphosphate) + EG10230-MONOMER <=> CPLX0-8070 (rxn28783)
CPLX0-8071 (cpd29180): reaction: Allantoin + G6276-MONOMER <=> CPLX0-8071 (rxn28787)
CPLX0-8074 (cpd29181): reaction: G6569-MONOMER + Cu(I) <=> CPLX0-8074 (rxn28789)
CPLX0-8075 (cpd29182): reaction: hypochlorite + CPLX0-7970 <=> CPLX0-8075 (rxn28791)
CREB-MONOMER (cpd29185): reaction: CREB-MONOMER + PHOSPHO-CREC <=> CREC-MONOMER + PHOSPHO-CREB (rxn27769)
CREC-CPLX (cpd29186): reaction: PHOB-MONOMER + PHOSPHO-CREC <=> CREC-CPLX + PHOSPHO-PHOB (rxn28062)
CuCl2 (cpd29188): formula Cl2Cu, charge 0, mass 134.452; synonyms Cupric Chloride; dichlorocopper
Co-E-Clth (cpd29191): reaction: CoA + CO + Methylated-corrinoid-Fe-S-Proteins <=> Acetyl-CoA + Co-E-Clth (rxn27672)
D-3-hydroxy-butyrate (cpd29193): formula C4H7O3, charge -1, mass 104.0; SMILES CC(O)CC(=O)[O-]; InChIKey WHBMMWSBFZVSSR-UHFFFAOYSA-M; synonyms 3-hydroxybutanoate; 3-hydroxybutyrate; 3-hydroxybutyric acid; beta-hydroxybutanoate; beta-hydroxybutyrate; butanoic acid, 3-hydroxy-; MetaCyc 3-HYDROXY-BUTYRATE
D-erythritol (cpd29194): formula C4H10O4, charge 0, mass 122.121
D-xylooligosaccharides (cpd29195): 
DCUR-MONOMER (cpd29196): reaction: DCUR-MONOMER + PHOSPHO-DCUS-MONOMER <=> CPLX0-7721 + DCUS-MONOMER (rxn28747)
DBQ (cpd29198): formula C19H30O4, charge 0, mass 322.444; synonyms decylbenzylquinone; decylubiquinone